Pathway: glycine biosynthesis
Organism: Clostridium perfringens (strain SM101 / Type A)

Class: Amino-acid biosynthesis

Sub-pathway: glycine from L-serine
Step 1 of 1: Serine hydroxymethyltransferase, gene glyA (CPR_1895), UniProt Q0SRQ2, EC 2.1.2.1
  (6R)-5,10-methylene-5,6,7,8-tetrahydrofolate + glycine + H2O = (6S)-5,6,7,8-tetrahydrofolate + L-serine [RHEA:15481]
  Cofactors: pyridoxal 5'-phosphate
  Location: Cytoplasm
  Function: Catalyzes the reversible interconversion of serine and glycine with tetrahydrofolate (THF) serving as the one-carbon carrier. This reaction serves as the major source of one-carbon groups required for the biosynthesis of purines, thymidylate, methionine, and other important biomolecules. Also exhibits THF-independent aldolase activity toward beta-hydroxyamino acids, producing glycine and aldehydes, via a retro-aldol mechanism.
  Evidence for the pathway: by sequence model
